Organism: Halobacterium salinarum (strain ATCC 29341 / DSM 671 / R1)

Sub-pathway: (S)-dihydroorotate from bicarbonate
Step 1 of 3: Carbamoyl phosphate synthase small chain, gene carA (OE_3556R), UniProt B0R6F1, EC 6.3.5.5
  hydrogencarbonate + L-glutamine + 2 ATP + H2O = carbamoyl phosphate + L-glutamate + 2 ADP + phosphate + 2 H(+) [RHEA:18633]
  L-glutamine + H2O = L-glutamate + NH4(+) [RHEA:15889]
  Evidence for the pathway: by sequence model

Sub-pathway: orotate from (S)-dihydroorotate (quinone route)
Step 1 of 1: Dihydroorotate dehydrogenase (quinone), gene pyrD (OE_4508R), UniProt B0R808, EC 1.3.5.2
  (S)-dihydroorotate + a quinone = orotate + a quinol [RHEA:30187]
  Cofactors: FMN
  Location: Cell membrane; Peripheral membrane protein
  Function: Catalyzes the conversion of dihydroorotate to orotate with quinone as electron acceptor.
  Evidence for the pathway: by sequence model

Sub-pathway: UMP from orotate
Step 2 of 2: Orotidine 5'-phosphate decarboxylase, gene pyrF (OE_3363F), UniProt B0R642, EC 4.1.1.23
  orotidine 5'-phosphate + H(+) = UMP + CO2 [RHEA:11596]
  Evidence for the pathway: by sequence model

Pathway: UMP biosynthesis via de novo pathway (pyrimidine metabolism) in Halobacterium salinarum (strain ATCC 29341 / DSM 671 / R1).
